Operon: uvrD
Organism: Escherichia coli K-12 MG1655
Source: RegulonDB 14.5
Location: 3997983-4000145, forward strand
Promoter sequences: the transcription start is the capital letter

Genes in order:
1. uvrD (b3813): DNA helicase II

Transcription units:
- uvrD, from promoter uvrDp2, start -12 from uvrD, sequence gtatatatacccagctttttggcggagggcgttgcgcttctccgcccaacctatttttacGcggcggtgccaatggacgtt; ends at a mapped terminator. Weak evidence, PMID 3038838.
- uvrD, from promoter uvrDp1 (sigma70), start -76 from uvrD, sequence tactgccgcatctggaaatttcccggttggcatctctgacctcgctgatataatcagcaaAtctgtatatatacccagctt; repressed by LexA; ends at a mapped terminator. Unrated evidence, PMID 6319240, 29559967.
